CPOX: pathway-derived functional interactions
Reactome functional interaction network. Organism: Homo sapiens.

- CPOX is functionally linked, without direction, to [same reaction] ALAS1, HMBS, UROD, UROS.